FTI 277
Mus musculus, Comparative Toxicogenomics Database, MeSH C096856

Interactions in context:
- FTI 277 inhibits the reaction [Neomycin results in increased phosphorylation of JUN protein] (PMID 39667535)
- [FTI 277 co-treated with GGTI 2147] results in decreased farnesylation of LMNA protein (PMID 18587406)
- [FTI 277 co-treated with GGTI 2147] results in decreased geranoylation of LMNA protein (PMID 18587406)
- FTI 277 promotes the reaction [Neomycin results in decreased expression of NOL3 protein] (PMID 39667535)
